Organism: Homo sapiens
Source: HPMR, mainclass

Members (4):
- ROBO1, ROBO2, ROBO3, ROBO4

Category: Roundabout